MNXR153996: 3-Oxooctodecanoyl-ACP malonyl-acyl-carrier-protein C-acyltransferase decarboxylating

Reaction: 3-Oxooctodecanoyl-ACP + CO2 + acyl carrier protein = Hexadecanoyl-acp + carboxyacetyl-[acyl-carrier protein]
Not balanced or not checked.
Compounds:
- 3-Oxooctodecanoyl-ACP (MNXM1091901; biggM:3oodACP)
- CO2 (MNXM13; chebi:16526), CO2, charge 0, SMILES O=C=O
- acyl carrier protein (named as in the source reaction)
- Hexadecanoyl-acp (MNXM1093143; biggM:hedACP)
- carboxyacetyl-[acyl-carrier protein] (MNXM731937; chebi:17330), C3H3O3S*, charge 0, SMILES [*]SC(=O)CC(=O)O

The same reaction in each source database:
- BiGG 3OXDAM (3-Oxooctodecanoyl-ACP malonyl-acyl-carrier-protein C-acyltransferase decarboxylating): Acyl carrier protein + CO2 CO2 + 3-Oxooctodecanoyl-ACP = H+ + Malonyl-[acyl-carrier protein] + Hexadecanoyl-acp
